MNXR183585: ribonuclease E

Reaction: an mRNA fragment + RNase E processing product mRNA = RNase E mRNA processing substrate + H2O
Not balanced or not checked.
EC numbers: 3.1.26.12 (ribonuclease E)

The same reaction in each source database:
- ModelSEED rxn40631: H2O + RNASE-E-MRNA-PROCESSING-SUBSTRATE = RNASE-E-PROCESSING-PRODUCT-MRNA + mRNA-Fragments
